# Zizyphine F
KEGG compound C10016

[Properties]
Formula: C32H47N5O6
Exact mass: 597.3526
Mol weight: 597.74

[Cross-references]
CAS: 55839-64-0
PubChem: 12202
KNApSAcK: C00002011
NIKKAJI: J2.771.574E
